Drug: Beraprost (USAN)
KEGG drug D02720

Properties:
- Formula: C24H30O5
- Exact mass: 398.2093
- Mol weight: 398.49

Efficacy:
- Platelet aggregation inhibitor, Prostaglandin I2 receptor agonist

Targets:
- PTGIR

Pathways of the targets:
- Neuroactive ligand-receptor interaction (hsa04080)
- Vascular smooth muscle contraction (hsa04270)
- Platelet activation (hsa04611)

Class:
- Blood modifier agent
- DG01950  Antithrombotic agent
- DG01712  Antiplatelet agent
- Hormonal agent
- DG01961  Prostaglandin derivative
- DG01810  Prostacycline derivative

Classification:
- Anatomical Therapeutic Chemical (ATC) classification > B BLOOD AND BLOOD FORMING ORGANS > B01 ANTITHROMBOTIC AGENTS > B01A ANTITHROMBOTIC AGENTS > B01AC Platelet aggregation inhibitors excl. heparin > B01AC19 Beraprost
- Drug groups > Blood modifier agent > DG01950  Antithrombotic agent > DG01712  Antiplatelet agent > DG00160  Beraprost
- Drug groups > Hormonal agent > DG01961  Prostaglandin derivative > DG01810  Prostacycline derivative > DG00160  Beraprost
- Target-based classification of drugs > G Protein-coupled receptors > Rhodopsin family > Prostacyclin > PTGIR

Comment:
- Prostacycline derivative
- ATC code: B01AC19
- Chemical structure group: DG00160
- Product (DG00160): D01551<JP>

Cross-references:
- CAS: 88430-50-6
- PubChem: 17396887
- LigandBox: D02720
- NIKKAJI: J375.046I
